L-fucose metabolism in Salmonella paratyphi C (strain RKS4594)

Class: Carbohydrate metabolism

Member: L-fucose mutarotase, gene fucU (SPC_3037), UniProt C0PXG7, EC 5.1.3.29
  alpha-L-fucose = beta-L-fucose [RHEA:25580]
  Location: Cytoplasm
  Function: Involved in the anomeric conversion of L-fucose.
  Evidence for the pathway: by sequence model
